(3R)-3-amino-3-phenylpropanoyl-CoA (cpd25603) in ModelSEED biochemistry

formula C30H42N8O17P3S, charge -3, mass 914.0; SMILES CC(C)(COP(=O)([O-])OP(=O)([O-])OC[C@H]1O[C@@H](n2cnc3c(N)ncnc32)[C@H](O)[C@@H]1OP(=O)([O-])[O-])[C@@H](O)C(=O)NCCC(=O)NCCSC(=O)C[C@@H]([NH3+])c1ccccc1; InChIKey SUUAAMNYLVZHRN-JOQFVOQGSA-K

Synonyms: (3R)-beta-phenylalanoyl-CoA; beta-phenylalanoyl-CoA ester

MetaCyc CPD-9207

Formed in:
- ATP + CoA + L-beta-Phenylalanine <=> PPi + AMP + (3R)-3-amino-3-phenylpropanoyl-CoA (rxn42053)
Consumed in:
- Baccatin III + (3R)-3-amino-3-phenylpropanoyl-CoA <=> CoA + N-debenzoyl-(3'-RS)-2'-deoxytaxol (rxn25197, EC 2.3.1.-)